EC 3.4.24.63: meprin B (BRENDA) (part 2 of 5)
Reaction: Hydrolysis of proteins, including azocasein, and peptides. Hydrolysis of -His5-/-Leu-, -Leu6-/-Cys-, -Ala14-/-Leu- and -Cys19-/-Gly- bonds in insulin B chain
IC50 in Homo sapiens: 0.2 mM for N-[4-(hydroxyamino)-2-(2-methylpropyl)pent-4-enoyl]-3-methylvalyl-N-(2-aminoethyl)-DL-alaninamide (pH and temperature not specified in the publication) [Broder 2013a]; 0.4 mM for N-[1-[(1-amino-1-oxopropan-2-yl)amino]-3-(naphthalen-1-yl)-1-oxopropan-2-yl]-4-(hydroxyamino)-2-(2-methylpropyl)pent-4-enamide (pH and temperature not specified in the publication) [Broder 2013a]; 0.000022 mM for NF449 (pH 7.5, 25°C) [Madoux 2014]; 0.00008 mM for 3-[(E)-[4-formyl-5-hydroxy-6-methyl-3-[(phosphonooxy)methyl]pyridin-2-yl]diazenyl]-7-nitronaphthalene-1,5-disulfonic acid (pH 7.5, 25°C) [Madoux 2014]; 0.002 mM for actinonin (pH and temperature not specified in the publication) [Prox 2015]; 0.00006 mM for 3-([[2-(hydroxyamino)-2-oxoethyl][(4-methoxyphenyl)sulfonyl]amino]methyl)benzoic acid (pH and temperature not specified in the publication) [Ramsbeck 2017]; 0.00006 mM for 3-[(3-carboxybenzyl)[2-(hydroxyamino)-2-oxoethyl]sulfamoyl]benzoic acid (pH and temperature not specified in the publication) [Ramsbeck 2017]; 0.00022 mM for 3-[[3-(hydroxyamino)-3-oxopropyl]sulfamoyl]benzoic acid (pH and temperature not specified in the publication) [Ramsbeck 2017]; 0.00027 mM for 3-([(1,3-benzodioxol-5-ylsulfonyl)[2-(hydroxyamino)-2-oxoethyl]amino]methyl)benzoic acid (pH and temperature not specified in the publication) [Ramsbeck 2017]; 0.00031 mM for 3-[[2-(hydroxyamino)-2-oxoethyl]sulfamoyl]benzoic acid (pH and temperature not specified in the publication) [Ramsbeck 2017]; 0.00032 mM for 3-([[(4-carboxyphenyl)sulfonyl][2-(hydroxyamino)-2-oxoethyl]amino]methyl)benzoic acid (pH and temperature not specified in the publication) [Ramsbeck 2017]; 0.00034 mM for (4-[[2-(hydroxyamino)-2-oxoethyl]sulfamoyl]phenyl)acetic acid (pH and temperature not specified in the publication) [Ramsbeck 2017]; 0.0004 mM for N3-[(3-chloro-4-hydroxyphenyl)sulfonyl]-N-hydroxy-b-alaninamide (pH and temperature not specified in the publication) [Ramsbeck 2017]; 0.00041 mM for 4-[[2-(hydroxyamino)-2-oxoethyl]sulfamoyl]benzoic acid (pH and temperature not specified in the publication) [Ramsbeck 2017]; 0.00043 mM for N2-[(3,5-dichloro-4-hydroxyphenyl)sulfonyl]-N-hydroxyglycinamide (pH and temperature not specified in the publication) [Ramsbeck 2017]; 0.00065 mM for 3-([[(3-fluoro-4-methoxyphenyl)sulfonyl][2-(hydroxyamino)-2-oxoethyl]amino]methyl)benzoic acid (pH and temperature not specified in the publication) [Ramsbeck 2017]; 0.0007 mM for 3-[([2-(hydroxyamino)-2-oxoethyl][[4-(trifluoromethoxy)phenyl]sulfonyl]amino)methyl]benzoic acid (pH and temperature not specified in the publication) [Ramsbeck 2017]
IC50 in Homo sapiens: 0.00098 mM for 4-([[2-(hydroxyamino)-2-oxoethyl][(4-methoxyphenyl)sulfonyl]amino]methyl)benzoic acid (pH and temperature not specified in the publication) [Ramsbeck 2017]; 0.00106 mM for 3-([[(4-fluorophenyl)sulfonyl][2-(hydroxyamino)-2-oxoethyl]amino]methyl)benzoic acid (pH and temperature not specified in the publication) [Ramsbeck 2017]; 0.00108 mM for 3-([(biphenyl-4-ylsulfonyl)[2-(hydroxyamino)-2-oxoethyl]amino]methyl)benzoic acid (pH and temperature not specified in the publication) [Ramsbeck 2017]; 0.00193 mM for N2-(2,3-dihydro-1,4-benzodioxin-6-ylmethyl)-N-hydroxy-N2-[(4-methoxyphenyl)sulfonyl]glycinamide (pH and temperature not specified in the publication) [Ramsbeck 2017]; 0.00255 mM for N-[2-(hydroxyamino)-2-oxoethyl]-N-[(4-methoxyphenyl)sulfonyl]-beta-alanine (pH and temperature not specified in the publication) [Ramsbeck 2017]; 0.00385 mM for N2-(biphenyl-4-ylsulfonyl)-N-hydroxyglycinamide (pH and temperature not specified in the publication) [Ramsbeck 2017]; 0.00442 mM for N-hydroxy-N2-[(4'-methoxybiphenyl-4-yl)sulfonyl]glycinamide (pH and temperature not specified in the publication) [Ramsbeck 2017]; 0.00503 mM for (4-[[2-(hydroxyamino)-2-oxoethyl]sulfamoyl]phenyl)acetic acid (pH and temperature not specified in the publication) [Ramsbeck 2017]; 0.00565 mM for N2-[(4'-chlorobiphenyl-4-yl)sulfonyl]-N-hydroxyglycinamide (pH and temperature not specified in the publication) [Ramsbeck 2017]; 0.00598 mM for [[2-(hydroxyamino)-2-oxoethyl][(4-methoxyphenyl)sulfonyl]amino]acetic acid (pH and temperature not specified in the publication) [Ramsbeck 2017]; 0.00619 mM for N2-[(3-fluoro-4-methoxyphenyl)sulfonyl]-N-hydroxyglycinamide (pH and temperature not specified in the publication) [Ramsbeck 2017]; 0.00731 mM for N2-[(4'-fluorobiphenyl-4-yl)sulfonyl]-N-hydroxyglycinamide (pH and temperature not specified in the publication) [Ramsbeck 2017]; 0.00742 mM for N2-(2,3-dihydro-1,4-benzodioxin-6-ylsulfonyl)-N-hydroxyglycinamide (pH and temperature not specified in the publication) [Ramsbeck 2017]; 0.00902 mM for N-hydroxy-N2-[(4-methoxyphenyl)sulfonyl]glycinamide (pH and temperature not specified in the publication) [Ramsbeck 2017]; 0.01026 mM for N2-[[4-chloro-3-(trifluoromethyl)phenyl]sulfonyl]-N-hydroxyglycinamide (pH and temperature not specified in the publication) [Ramsbeck 2017]; 0.01432 mM for N2-[(4-fluorophenyl)sulfonyl]-N-hydroxyglycinamide (pH and temperature not specified in the publication) [Ramsbeck 2017]; 0.01477 mM for N2-[(2,4-dimethylphenyl)sulfonyl]-N-hydroxyglycinamide (pH and temperature not specified in the publication) [Ramsbeck 2017]
IC50 in Homo sapiens: 0.01717 mM for N2-[(4-chlorophenyl)sulfonyl]-N-hydroxyglycinamide (pH and temperature not specified in the publication) [Ramsbeck 2017]; 0.01797 mM for N2-[(5-chloro-2-methylphenyl)sulfonyl]-N-hydroxyglycinamide (pH and temperature not specified in the publication) [Ramsbeck 2017]; 0.0188 mM for N-hydroxy-N2-[(4-phenoxyphenyl)sulfonyl]glycinamide (pH and temperature not specified in the publication) [Ramsbeck 2017]; 0.01885 mM for N-hydroxy-N2-[(3-methoxyphenyl)sulfonyl]glycinamide (pH and temperature not specified in the publication) [Ramsbeck 2017]; 0.0257 mM for N-hydroxy-N2-[(2-methoxy-4-methylphenyl)sulfonyl]glycinamide (pH and temperature not specified in the publication) [Ramsbeck 2017]; 0.0269 mM for N2-[(3,4-dimethoxyphenyl)sulfonyl]-N-hydroxyglycinamide (pH and temperature not specified in the publication) [Ramsbeck 2017]; 0.0312 mM for N2-ethyl-N-hydroxy-N2-[(4-methoxyphenyl)sulfonyl]glycinamide (pH and temperature not specified in the publication) [Ramsbeck 2017]; 0.03253 mM for N-hydroxy-N2-[(4-methoxyphenyl)sulfonyl]-N2-methylglycinamide (pH and temperature not specified in the publication) [Ramsbeck 2017]; 0.03495 mM for N-hydroxy-N2-(4-methoxybenzyl)-N2-[(4-methoxyphenyl)sulfonyl]glycinamide (pH and temperature not specified in the publication) [Ramsbeck 2017]; 0.0375 mM for N2-butyl-N-hydroxy-N2-[(4-methoxyphenyl)sulfonyl]glycinamide (pH and temperature not specified in the publication) [Ramsbeck 2017]; 0.0388 mM for N-hydroxy-N2-[(4-methoxyphenyl)sulfonyl]-N2-(3-methylbutyl)glycinamide (pH and temperature not specified in the publication) [Ramsbeck 2017]; 0.04047 mM for N2-benzyl-N-hydroxy-N2-[(4-methoxyphenyl)sulfonyl]glycinamide (pH and temperature not specified in the publication) [Ramsbeck 2017]; 0.0429 mM for N-hydroxy-N2-[(4-methoxyphenyl)sulfonyl]-N2-(2-phenylethyl)glycinamide (pH and temperature not specified in the publication) [Ramsbeck 2017]; 0.04387 mM for N2-(bicyclo[2.2.1]hept-2-ylmethyl)-N-hydroxy-N2-[(4-methoxyphenyl)sulfonyl]glycinamide (pH and temperature not specified in the publication) [Ramsbeck 2017]; 0.000023 mM for N2,N2-bis(2,4-difluoro-3-hydroxybenzyl)-N-hydroxyglycinamide (40 mM Tris, pH 8.0, 30°C, recombinant enzyme) [Ramsbeck 2018]; 0.000024 mM for N2,N2-bis(4-chloro-2-fluoro-3-hydroxybenzyl)-N-hydroxyglycinamide (40 mM Tris, pH 8.0, 30°C, recombinant enzyme) [Ramsbeck 2018]; 0.000049 mM for 3,3'-([[2-(hydroxyamino)-2-oxoethyl]imino]dimethanediyl)dibenzoic acid (40 mM Tris, pH 8.0, 30°C, recombinant enzyme) [Ramsbeck 2018]
IC50 in Homo sapiens: 0.00006 mM for 3-([[2-(hydroxyamino)-2-oxoethyl][(4-methoxyphenyl)sulfonyl]amino]methyl)benzenecarboperoxoic acid (40 mM Tris, pH 8.0, 30°C, recombinant enzyme) [Ramsbeck 2018]; 0.00006 mM for 3-[(3-carboperoxybenzyl)[2-(hydroxyamino)-2-oxoethyl]sulfamoyl]benzoic acid (40 mM Tris, pH 8.0, 30°C, recombinant enzyme) [Ramsbeck 2018]; 0.000076 mM for 3-[[(4-chlorophenyl)methyl-[2-(hydroxyamino)-2-oxoethyl]amino]methyl]benzoic acid (40 mM Tris, pH 8.0, 30°C, recombinant enzyme) [Ramsbeck 2018]; 0.000077 mM for 3-[[[2-(hydroxyamino)-2-oxoethyl]-[(4-methoxyphenyl)methyl]-amino]methyl]benzoic acid (40 mM Tris, pH 8.0, 30°C, recombinant enzyme) [Ramsbeck 2018]; 0.000177 mM for 3-[[(4-fluorophenyl)methyl-[2-(hydroxyamino)-2-oxoethyl]amino]methyl]benzoic acid (40 mM Tris, pH 8.0, 30°C, recombinant enzyme) [Ramsbeck 2018]; 0.000207 mM for 3-[[(4-carboxyphenyl)methyl-[2-(hydroxyamino)-2-oxoethyl]amino]methyl]benzoic acid (40 mM Tris, pH 8.0, 30°C, recombinant enzyme) [Ramsbeck 2018]; 0.000272 mM for N2,N2-bis(3,5-difluoro-4-hydroxybenzyl)-N-hydroxyglycinamide (40 mM Tris, pH 8.0, 30°C, recombinant enzyme) [Ramsbeck 2018]; 0.000285 mM for 3-[[1,3-benzodioxol-5-ylmethyl-[2-(hydroxyamino)-2-oxoethyl]amino]methyl]benzoic Acid (40 mM Tris, pH 8.0, 30°C, recombinant enzyme) [Ramsbeck 2018]; 0.00032 mM for 3-[[(4-cyanophenyl)methyl-[2-(hydroxyamino)-2-oxoethyl]amino]methyl]benzoic acid (40 mM Tris, pH 8.0, 30°C, recombinant enzyme) [Ramsbeck 2018]; 0.000347 mM for 3-[[(2,6-difluoro-4-methoxyphenyl)methyl-[2-(hydroxyamino)-2-oxoethyl]amino]methyl]benzoic acid (40 mM Tris, pH 8.0, 30°C, recombinant enzyme) [Ramsbeck 2018]; 0.000375 mM for 3-([(3-fluoro-4-methoxybenzyl)[2-(hydroxyamino)-2-oxoethyl]amino]methyl)benzoic acid (40 mM Tris, pH 8.0, 30°C, recombinant enzyme) [Ramsbeck 2018]; 0.000377 mM for 3-([[2-(hydroxyamino)-2-oxoethyl]amino]methyl)benzoic acid (40 mM Tris, pH 8.0, 30°C, recombinant enzyme) [Ramsbeck 2018]; 0.000386 mM for 3-[[[2-(hydroxyamino)-2-oxoethyl]-(p-tolylmethyl)amino]methyl]benzoic acid (40 mM Tris, pH 8.0, 30°C, recombinant enzyme) [Ramsbeck 2018]; 0.000524 mM for 4,4'-([[2-(hydroxyamino)-2-oxoethyl]imino]dimethanediyl)dibenzoic acid (40 mM Tris, pH 8.0, 30°C, recombinant enzyme) [Ramsbeck 2018]; 0.000548 mM for 3-([[(2R)-3-carboxy-1-(hydroxyamino)-1-oxopropan-2-yl]amino]methyl)benzoic acid (40 mM Tris, pH 8.0, 30°C, recombinant enzyme) [Ramsbeck 2018]; 0.000552 mM for N2,N2-bis(2,6-difluoro-3-hydroxybenzyl)-N-hydroxyglycinamide (40 mM Tris, pH 8.0, 30°C, recombinant enzyme) [Ramsbeck 2018]
IC50 in Homo sapiens: 0.000559 mM for 3-[[[2-(hydroxyamino)-2-oxoethyl]-[(3-methoxyphenyl)methyl]amino]methyl]benzoic acid (40 mM Tris, pH 8.0, 30°C, recombinant enzyme) [Ramsbeck 2018]; 0.000643 mM for 3-[[[3-(hydroxyamino)-3-oxopropyl]-[(4-methoxyphenyl)-methyl]amino]methyl]benzoic acid (40 mM Tris, pH 8.0, 30°C, recombinant enzyme) [Ramsbeck 2018]; 0.000654 mM for 3-([[(2S)-4-carboxy-1-(hydroxyamino)-1-oxobutan-2-yl]amino]methyl)benzoic acid (40 mM Tris, pH 8.0, 30°C, recombinant enzyme) [Ramsbeck 2018]; 0.000742 mM for 3-[[[4-(hydroxyamino)-4-oxobutyl]-[(4-methoxyphenyl)methyl]amino]methyl]benzoic acid (40 mM Tris, pH 8.0, 30°C, recombinant enzyme) [Ramsbeck 2018]; 0.000768 mM for 3-([[(2R)-4-carboxy-1-(hydroxyamino)-1-oxobutan-2-yl]amino]methyl)benzoic acid (40 mM Tris, pH 8.0, 30°C, recombinant enzyme) [Ramsbeck 2018]; 0.00106 mM for N2,N2-bis(4-fluoro-3-hydroxybenzyl)-N-hydroxyglycinamide (40 mM Tris, pH 8.0, 30°C, recombinant enzyme) [Ramsbeck 2018]; 0.00128 mM for 3-[[[2-(hydroxyamino)-2-oxo-ethyl]-[(4-biphenyl)methyl]amino]methyl]benzoic acid (40 mM Tris, pH 8.0, 30°C, recombinant enzyme) [Ramsbeck 2018]; 0.001285 mM for 3-[[benzyl-[2-(hydroxyamino)-2-oxoethyl]amino]methyl]benzoic acid (40 mM Tris, pH 8.0, 30°C, recombinant enzyme) [Ramsbeck 2018]; 0.001325 mM for 3-([[(2S)-3-carboxy-1-(hydroxyamino)-1-oxopropan-2-yl]amino]methyl)benzoic acid (40 mM Tris, pH 8.0, 30°C, recombinant enzyme) [Ramsbeck 2018]; 0.00225 mM for 3-[[[2-(hydroxyamino)-2-oxo-ethyl]-[(4-propoxyphenyl)methyl]amino]methyl]benzoic acid (40 mM Tris, pH 8.0, 30°C, recombinant enzyme) [Ramsbeck 2018]; 0.00291 mM for 3-([[(2R)-1-(hydroxyamino)-1-oxo-3-phenylpropan-2-yl]amino]methyl)benzoic acid (40 mM Tris, pH 8.0, 30°C, recombinant enzyme) [Ramsbeck 2018]; 0.00291 mM for N2,N2-bis(2-fluoro-3-hydroxybenzyl)-N-hydroxyglycinamide (40 mM Tris, pH 8.0, 30°C, recombinant enzyme) [Ramsbeck 2018]; 0.0042 mM for 3-([[(2S)-1-(hydroxyamino)-1-oxopropan-2-yl]amino]methyl)benzoic acid (40 mM Tris, pH 8.0, 30°C, recombinant enzyme) [Ramsbeck 2018]; 0.00426 mM for 3-([[(2R)-1-(hydroxyamino)-1-oxopropan-2-yl]amino]methyl)benzoic acid (40 mM Tris, pH 8.0, 30°C, recombinant enzyme) [Ramsbeck 2018]; 0.00654 mM for N2,N2-bis(1,3-benzodioxol-5-ylmethyl)-N-hydroxyglycinamide (40 mM Tris, pH 8.0, 30°C, recombinant enzyme) [Ramsbeck 2018]; 0.01165 mM for 3-([[(1R)-2-(hydroxyamino)-2-oxo-1-phenylethyl]amino]methyl)benzoic acid (40 mM Tris, pH 8.0, 30°C, recombinant enzyme) [Ramsbeck 2018]; 0.01185 mM for 3-([[(2R)-1-(hydroxyamino)-3-methyl-1-oxobutan-2-yl]amino]methyl)benzoic acid (40 mM Tris, pH 8.0, 30°C, recombinant enzyme) [Ramsbeck 2018]
IC50 in Homo sapiens: 0.012 mM for N2,N2-bis(3-cyanobenzyl)-N-hydroxyglycinamide (40 mM Tris, pH 8.0, 30°C, recombinant enzyme) [Ramsbeck 2018]; 0.01215 mM for 3-([[(1S)-2-(hydroxyamino)-2-oxo-1-phenylethyl]amino]methyl)benzoic acid (40 mM Tris, pH 8.0, 30°C, recombinant enzyme) [Ramsbeck 2018]; 0.0128 mM for N2,N2-bis(4-chloro-2-fluoro-3-methoxybenzyl)-N-hydroxyglycinamide (40 mM Tris, pH 8.0, 30°C, recombinant enzyme) [Ramsbeck 2018]; 0.0131 mM for 3,3'-([[2-(hydroxyamino)-2-oxoethyl]imino]dimethanediyl)dibenzamide (40 mM Tris, pH 8.0, 30°C, recombinant enzyme) [Ramsbeck 2018]; 0.0155 mM for 3-([[(2S)-1-(hydroxyamino)-1-oxo-3-phenylpropan-2-yl]amino]methyl)benzoic acid (40 mM Tris, pH 8.0, 30°C, recombinant enzyme) [Ramsbeck 2018]; 0.0158 mM for 3-([[(2S)-1-(hydroxyamino)-3-methyl-1-oxobutan-2-yl]amino]methyl)benzoic acid (40 mM Tris, pH 8.0, 30°C, recombinant enzyme) [Ramsbeck 2018]; 0.0182 mM for N2,N2-bis(2,4-difluoro-3-methoxybenzyl)-N-hydroxyglycinamide (40 mM Tris, pH 8.0, 30°C, recombinant enzyme) [Ramsbeck 2018]; 0.05695 mM for N2,N2-bis[3-(difluoromethoxy)benzyl]-N-hydroxyglycinamide (40 mM Tris, pH 8.0, 30°C, recombinant enzyme) [Ramsbeck 2018]; 0.09485 mM for diethyl 3,3'-([[2-(hydroxyamino)-2-oxoethyl]imino]dimethanediyl)dibenzoate (40 mM Tris, pH 8.0, 30°C, recombinant enzyme) [Ramsbeck 2018]
KM in Homo sapiens: 0.0000007 mM for (7-methoxycoumarin-4-yl)acetyl-YVADAPK-(K-epsilon-DNP)-NH2 (pH 7.5, 25°C) [Madoux 2014]; 0.015 mM for Abz-VNLDAE-EDDnp (pH 7.5, 37°C) [Bien 2012]; 0.032 mM for Abz-VKMDAE-EDDnp (pH 7.5, 37°C) [Bien 2012]; kinetics [Schulze 2018]; enzyme kinetic data for meprin beta suggests hyperbolic v/S characteristics [Schulze 2018]; 0.074 mM for KKGYVADAP-7-amido-4-methylcoumarin (pH 7.5, 30°C, recombinant enzyme) [Schulze 2018]; 0.074 mM for KKGYVADAP-7-amido-4-methylcoumarin (pH 7.4, 30°C, recombinant enzyme) [Schulze 2018]; 0.184 mM for KKGYVADAP-4-nitroanilide (pH 7.5, 30°C, recombinant enzyme) [Schulze 2018]; 0.184 mM for KKGYVADAP-4-nitroanilide (pH 7.4, 30°C, recombinant enzyme) [Schulze 2018]; 0.0218 mM for Abz-MGWMDEIDK(Dnp)SG-OH (pH 8.0, 37°C, recombinant enzyme) [Schlenzig 2015]; 0.0271 mM for Abz-YVAEAPK(Dnp)G-OH (pH 8.0, 37°C, recombinant enzyme) [Schlenzig 2015]
kcat in Homo sapiens: 13.5 s-1 for Abz-VKMDAE-EDDnp (pH 7.5, 37°C) [Bien 2012]; 20.9 s-1 for Abz-VNLDAE-EDDnp (pH 7.5, 37°C) [Bien 2012]; 4 s-1 for KKGYVADAP-7-amido-4-methylcoumarin (pH 7.5, 30°C, recombinant enzyme) [Schulze 2018]; 4 s-1 for KKGYVADAP-7-amido-4-methylcoumarin (pH 7.4, 30°C, recombinant enzyme) [Schulze 2018]; 20 s-1 for KKGYVADAP-4-nitroanilide (pH 7.5, 30°C, recombinant enzyme) [Schulze 2018]; 20 s-1 for KKGYVADAP-4-nitroanilide (pH 7.4, 30°C, recombinant enzyme) [Schulze 2018]; 35 s-1 for Abz-YVAEAPK(Dnp)G-OH (pH 8.0, 37°C, recombinant enzyme) [Schlenzig 2015]; 71.7 s-1 for Abz-MGWMDEIDK(Dnp)SG-OH (pH 8.0, 37°C, recombinant enzyme) [Schlenzig 2015]
kcat/KM in Homo sapiens: 480 mM-1 s-1 for Abz-VKMDAE-EDDnp (pH 7.5, 37°C) [Bien 2012]; 1410 mM-1 s-1 for Abz-VNLDAE-EDDnp (pH 7.5, 37°C) [Bien 2012]; 54.1 mM-1 s-1 for KKGYVADAP-7-amido-4-methylcoumarin (pH 7.5, 30°C, recombinant enzyme) [Schulze 2018]; 54.1 mM-1 s-1 for KKGYVADAP-7-amido-4-methylcoumarin (pH 7.4, 30°C, recombinant enzyme) [Schulze 2018]; 108.7 mM-1 s-1 for KKGYVADAP-4-nitroanilide (pH 7.5, 30°C, recombinant enzyme) [Schulze 2018]; 108.7 mM-1 s-1 for KKGYVADAP-4-nitroanilide (pH 7.4, 30°C, recombinant enzyme) [Schulze 2018]; 1291.5 mM-1 s-1 for Abz-YVAEAPK(Dnp)G-OH (pH 8.0, 37°C, recombinant enzyme) [Schlenzig 2015]; 3289 mM-1 s-1 for Abz-MGWMDEIDK(Dnp)SG-OH (pH 8.0, 37°C, recombinant enzyme) [Schlenzig 2015]
Function in Homo sapiens: physiological function (meprins stimulate epithelial Na+ channel (ENaC) expressed exogenously in Xenopus oocytes and endogenously in epithelial cells. Co-expression of ENaC subunits and meprin beta or alpha/beta in Xenopus oocytes increases amiloride-sensitive Na+ currents 2fold. The meprin-mediated increase in ENaC currents in oocytes and epithelial cell monolayers requires meprin beta, but not the alpha subunit) [Garcํa-Caballero 2011]; evolution (meprin metalloproteases belong to the astacin family of zinc endopeptidases and the metzincin superfamily. Meprins belong to the astacin family of metalloproteases, comprising only six members in humans. These enzymes are characterized by a conserved zinc-binding motif (HExxHxxGxxHxxxRxDR) and by a sequence in close proximity to the active-site cleft, the so called Met-turn, that includes a tyrosine residue as a fifth zinc ligand. Within the astacin family, meprins exhibit a unique domain composition) [Broder 2013a]; physiological function (procollagen III is processed to its mature form by meprin alpha and meprin beta, an essential step in collagen fibril assembly. The metalloprotease meprin beta is involved in inflammation, neurodegeneration, cancer and fibrosis, overview. The enzyme mediates intestinal leucocyte infiltration, in accordance with its ability to cleave adhesion molecules and components of the extracellular matrix. Meprin beta induces cell death in terminally differentiated keratinocytes. Increased meprin activity at the basement membrane leads to degradation of the renal tubular laminin-nidogen complex and other components of the basement membrane, and to the cleavage of cell-adhesion molecules (E-cadherin and tenascin-C), consequently injuring the tubular basement membrane and leading to leucocyte infiltration) [Broder 2013a]; metabolism (calcium negatively regulates meprin beta activity and attenuates substrate cleavage) [Arnold 2015]; physiological function (meprin beta metalloproteinase is an important enzyme in extracellular matrix turnover, inflammation, and neurodegeneration in humans) [Arnold 2015]; physiological function (meprin-beta regulates production of pro-inflammatory factors via a disintegrin and metalloproteinase-10 (ADAM-10) dependent pathway in macrophages. Meprin-beta increases the production of pro-inflammatory cytokines, including interleukin-1beta, interleukin-18 and interleukin-6 in macrophages, but shows no effects on the level of ligands of epidermal growth factor receptor and its activation. Activation of NF-kappaB by meprin-beta is mediated by inhibiting ADAM10-downstream extracellular signal regulated kinase (ERK1/2) pathway, molecular mechanism, overview. Meprin-beta significantly induces the phosphorylation of ERK1/2 and its upstream MEK1/2) [Li 2014]
Function in Homo sapiens: evolution (the enzyme belongs to the astacin protease family) [Bien 2012]; physiological function (processing of the amyloid precursor protein is of critical importance, the enzyme cleaves amyloid precursor protein and liberates soluble N-terminal amyloid precursor protein fragments) [Bien 2012]; evolution (meprin beta is a metalloprotease of the astacin family characterized by a conserved zinc-binding motif (HExxHxxGFxHExxRxDR). Human meprin-alpha, EC 3.4.24.18, and -beta protease subunits are 55% identical at the amino acid level, while the substrate and peptide bond specificities vary markedly) [Chaudhuri 2014]; homology modeling of the protease domain of meprin beta on the astacin crystal structure and molecular dynamics simulation study, overview [Chaudhuri 2014]; malfunction (enzyme downregulation causes impaired intestinal mucin release and barrier function, and decreases tensile strength in the skin, but it also leads to protection against sepsis and renal injury. Enzyme upregulation can cause fibrosis, pulmonary hypertension, the Kawasaki syndrome, inflammatory bowel disease, and is involved in nephritis, cancer, and Alzheimer's disease, overview) [Prox 2015]; metabolism (meprins show higher substrate and cleavage specificity compared to matrix metalloproteases) [Prox 2015]; transcriptional regulation of meprin beta expression by the heterodimeric transcription factor AP-1 (activator protein 1), overview [Prox 2015]; physiological function (meprin beta acts as a sheddase at the cell surface where it releases the entire ectodomain of amyloid precursor protein, this cleavage event at the so-called beta-site enables gamma-secretase to further cleave the remaining C-terminal fragment of APP within the membrane, thereby releasing amyloid beta-peptides, which are known to be involved in the onset and progression of Alzheimer's disease. The enzyme is involved in inflammation by the release and maturation of cytokines and proteoglycans, it induces extracellular matrix assembly and fibrosis, and enhances cancer progression through transactivation of epidermal growth factor receptors. The cleavage of fibrillar procollagen by the enzyme is required and sufficient to induce collagen fibril assembly) [Prox 2015]; evolution (meprin beta belongs to the astacin family within the metzincins, with a tight 1,4-beta-type Met turn located below the catalytic zinc site, featuring a strictly conserved methionine, M209) [Arolas 2012]; meprin beta homodimers are essentially membrane bound but may also be shed fromthe surface byADAM-10 and -17. Multidomain structure, zymogenic determinants, catalytic domain, and MAM and TRAF domains in promeprin beta, and structure-activity analysis, homology modeling, overview [Arolas 2012]
Function in Homo sapiens: physiological function (sheddase function of human meprin beta metalloproteinase at the plasma membrane, structural basis, overview. Ectodomain shedding at the cell surface is a major mechanism to regulate the extracellular and circulatory concentration or the activities of signaling proteins at the plasma membrane. Meprin beta sheds membrane-bound cytokines and growth factors, thereby contributing to inflammatory diseases, angiogenesis, and tumor progression) [Arolas 2012]; evolution (the astacin proteases meprin alpha and meprin beta are zinc-dependent metalloproteases of the metzincin superfamily) [Schulze 2018]; metabolism (metalloprotease meprin beta is activated by transmembrane serine protease matriptase-2 at the cell surface thereby enhancing amyloid precursor protein (APP) shedding) [Jaeckle 2015]; molecular structure modelling of promeprin beta nd meprin beta, overview [Jaeckle 2015]; physiological function (protease meprin beta is expressed as an inactive zymogen and requires proteolytic maturation by tryptic serine proteases. Maturation of full-length meprin beta is required for its activity as a cell surface sheddase, releasing the ectodomains of transmembrane proteins, e.g. amyloid precursor protein (APP)) [Jaeckle 2015]; malfunction (ablation of one of the two zinc metalloproteinases, meprin beta and BMP-1, leads to different collagen I associated phenotypes in vivo) [Schneppenheim 2017]; metabolism (the zinc metalloproteinases meprin beta and BMP-1 are differentially regulated by CaCl2, overview) [Schneppenheim 2017]; structural differences between meprin beta and BMP-1 (EC 3.4.24.21). Molecular dynamics simulation [Schneppenheim 2017]; physiological function (a reduction in activity is reported under increasing calcium concentrations for meprin beta) [Schneppenheim 2017]; malfunction (the protective A673T mutation in amyloid precursor protein (APP) results in reduced Abeta levels in patients, also prevents from meprin beta cleavage at position p2. Alterations of the amino acid composition close to the beta-secretase cleavage site may inhibit meprin beta activity on the generation of N-terminal truncated Abeta peptides) [Scharfenberg 2019]; metabolism (important beta-site cleaving enzyme 1 (BACE-1)-independent contribution of the metalloprotease meprin beta within the amyloidogenic pathway. The anti-amyloidogenic alpha-secretase a disintegrin and metalloproteinase domain-containing protein 10 (ADAM10) is a direct competitor for APP at the cell surface, but also a sheddase of inactive pro-meprin beta. The activity of meprin beta is strictly extracellularly regulated within the protease web. Meprin beta itself is identified as an inducer of ADAM10 activity) [Scharfenberg 2019]
Function in Homo sapiens: meprin beta activity and localization is strictly regulated [Scharfenberg 2019]; physiological function (neurotoxic amyloid-beta (Abeta) plaques are one of the pathological hallmarks in Alzheimer disease patient brains. Abeta accumulates in the brain upon sequential, proteolytic processing of the amyloid precursor protein (APP) by beta- and gamma-secretases. The metalloproteinase meprin beta acts as an alternative beta-secretase, besides BACE-1, capable of generating truncated Abeta2-x peptides. Regulation of the alternative beta-secretase meprin beta by ADAM-mediated shedding. In the small intestine, meprin beta is essential for the detachment of the mucus by cleaving mucine 2 (MUC2). This is crucial for the functionality of the mucus barrier to impede bacterial overgrowth and infection. Meprin beta is an alternative beta-secretase within the complex protease web, regulating APP processing in health and disease, overview. Shed meprin beta does not act as sheddase) [Scharfenberg 2019]; human meprin beta is modelled using the template structure of astacin [Chaudhuri 2016]; evolution (meprin beta belongs to the astacins of the metzincin superfamily) [Wichert 2019]; metabolism (identification of a proteolytic pathway of meprin beta with ADAM proteases to control protease activities at the cell surface as part of the protease web) [Wichert 2019]; enzyme sequence analysis and homology modeling of ADAM proteases, overview [Wichert 2019]; physiological function (meprin beta is a membrane-bound metalloprotease involved in extracellular matrix assembly and inflammatory processes in health and disease. A disintegrin and metalloproteinase (ADAM)10 and ADAM17 are physiologically relevant sheddases of inactive promeprin beta, which influences its substrate repertoire and subsequent biologic functions. Specific N-terminal processing of ADAM9, 10, and 17 by meprin beta. Because ADAM prodomains can act as specific inhibitors, meprin beta plays a role in the regulation of ADAM activities. Prodomain cleavage by meprin beta causes increased ADAM protease activities, e.g. demonstrated by increased ectodomain shedding activity. As demonstrated by a bacterial activator of meprin beta and additional measurement of TNF-alpha shedding on bone marrow-derived macrophages, meprin beta/ADAM protease interactions likely influence inflammatory conditions. Meprin beta stimulates ADAM17 activity in macrophages because ADAM17-mediated TNF-alpha shedding is diminished in the absence of meprin beta) [Wichert 2019]
Function in Homo sapiens: physiological function (the precursor protein APP is cleaved by meprin beta in distinct ways, either at the beta-secretase site resulting in increased levels of amyloid beta (Abeta) peptides, or at the N-terminus releasing 11 kDa, and 20 kDa peptide fragments. The latter event is discussed to be rather neuroprotective, whereas the ectodomain shedding of APP by meprin beta reminiscent to BACE-1 is in line with the amyloid hypothesis of Alzheimer's disease, promoting neurodegeneration. The N-terminal 11 kDa and 20 kDa peptide fragments represent physiological cleavage products, since they are found in human brains under different diseased or non-diseased states, whereas the fragments are completely missing in brains of meprin bata knock-out animals. Meprin beta generates N-APP fragments that have neither negative nor positive influence on neuronal cell viability) [Becker-Pauly 2016]; malfunction (the change to an arginine residue at position 32 represents an additional activation site used by furin-like proteases in the Golgi, which consequently leads to reduced shedding by ADAM17. The meprin beta G32R variant assesses cell proliferation, invasion through a collagen IV matrix, and outgrowth from tumor spheroids. Increased meprin beta G32R activity at the cell surface reduces cell proliferation, but increases cell invasion. The G32R meprin beta variant shows increased activity) [Schaeffler 2019]; the extracellular metalloprotease meprin beta is expressed as a homodimer and is primarily membrane bound. Meprin beta can be released from the cell surface by its known sheddases ADAM10 and ADAM17. Activation of pro-meprin beta at the cell surface prevents its shedding, thereby stabilizing its proteolytic activity at the plasma membrane [Schaeffler 2019]; the S1 and S2' subpockets within the active site of meprin beta are formed by arginines Arg184 and Arg146, respectively [Ramsbeck 2018]; evolution (meprin beta belongs to the astacin family of zinc-endopeptidases and the metzincin superfamily, characterized by the conserved motif HExxHxxGxxHxxxRxDR. Meprin beta is the only membrane-bound member of the astacin family) [Becker-Pauly 2015]; physiological function (meprin beta acts at the cell surface as a sheddase, cleaving transmembrane proteins, such as the amyloid precursor protein (APP). Meprins cleave compounds of the extracellular matrix such as laminin-V, collagen IV, fibronectin or nidogen 1, but also growth factors, cytokines and peptide hormones, including bradykinin, angiotensins, and gastrin) [Becker-Pauly 2015]
Function in Homo sapiens: evolution (human meprin beta ia a single-zinc metalloendoprotease of the astacin family) [Schlenzig 2015]; physiological function (meprin beta is potentially involved in disorders such as fibrosis and Alzheimer's disease) [Schlenzig 2015]
Expression in Homo sapiens: down-regulated (in the ileal mucosa of Crohn's disease patients, mRNA levels of meprin beta are decreased) [Broder 2013a]
Localisation in Homo sapiens: brush border membrane [Broder 2013a, Keiffer 2014]; membrane (meprin beta is a type I transmembrane protein) [Bien 2012]; membrane (meprin beta is expressed as a dimeric type 1 transmembrane protein) [Prox 2015]; meprin beta can be shed from the cell surface by a disintegrin and metalloprotease 10 and 17 (ADAM10/17), the soluble meprin beta is no longer capable of cleaving amyloid precursor protein at the beta-site [Prox 2015]; extracellular (meprin beta is a secreted homodimeric multidomain type-I membrane metallopeptidase) [Arolas 2012]; meprin beta homodimers are essentially membrane bound but may also be shed from the surface by ADAM-10 and -17 [Arolas 2012]; plasma membrane (meprin beta is a secreted homodimeric multidomain type-I membrane metallopeptidase) [Arolas 2012]; membrane [Schulze 2018, Jaeckle 2015, Scharfenberg 2019, Chaudhuri 2016, Becker-Pauly 2015, Schlenzig 2015]; cell surface [Jaeckle 2015, Schneppenheim 2017, Scharfenberg 2019, Chaudhuri 2016, Wichert 2019, Becker-Pauly 2016, Schaeffler 2019, Schlenzig 2015]; meprin beta is a type 1 transmembrane protein, but can be released from the cell surface by ectodomain shedding [Jaeckle 2015]; membrane (meprin beta is a membrane-bound protein with a transmembrane helix and a small C-terminal cytosolic domain) [Schneppenheim 2017]; meprin beta is primarily membrane-bound and forms asymmetric disulfide linked homodimer at the cell surface [Schneppenheim 2017]; membrane (membrane-bound) [Wichert 2019, Becker-Pauly 2016]; extracellular [Schaeffler 2019]; the extracellular metalloprotease meprin beta is expressed as a homodimer and is primarily membrane bound. Meprin beta can be released from the cell surface by its known sheddases ADAM10 and ADAM17. Shedding of meprin beta mutant G32R mediated by ADAM17 is impaired [Schaeffler 2019]; plasma membrane (membrane-bound) [Schaeffler 2019]; meprin beta does not contain an additional inserted domain (I-domain) [Becker-Pauly 2015]

References:
[Garcํa-Caballero 2011] Garcํa-Caballero, A.; Ishmael, S.; Dang, Y.; Gillie, D.; Bond, J.; Milgram, S.; Stutts, M. Activation of the epithelial sodium channel by the metalloprotease meprin beta subunit (2011), Channels, 5, 14-22.
[Broder 2013a] Broder, C.; Becker-Pauly, C. The metalloproteases meprin alpha and meprin beta: Unique enzymes in inflammation, neurodegeneration, cancer and fibrosis (2013), Biochem. J., 450, 253-264.
[Madoux 2014] Madoux, F.; Tredup, C.; Spicer, T.P.; Scampavia, L.; Chase, P.S.; Hodder, P.S.; Fields, G.B.; Becker-Pauly, C.; Minond, D. Development of high throughput screening assays and pilot screen for inhibitors of metalloproteases meprin alpha and beta (2014), Biopolymers, 102, 396-406.
[Arnold 2015] Arnold, P.; Schmidt, F.; Prox, J.; Zunke, F.; Pietrzik, C.; Lucius, R.; Becker-Pauly, C. Calcium negatively regulates meprin beta activity and attenuates substrate cleavage (2015), FASEB J., 29, 3549-3557.
[Li 2014] Li, Y.; Fan, Y.; Tang, J.; Li, J.; Yu, C. Meprin-beta regulates production of pro-inflammatory factors via a disintegrin and metalloproteinase-10 (ADAM-10) dependent pathway in macrophages (2014), Int. Immunopharmacol., 18, 77-84.
[Bien 2012] Bien, J.; Jefferson, T.; Causevic, M.; Jumpertz, T.; Munter, L.; Multhaup, G.; Weggen, S.; Becker-Pauly, C.; Pietrzik, C. The metalloprotease meprin beta generates amino terminal-truncated amyloid beta peptide species (2012), J. Biol. Chem., 287, 33304-33313.
[Keiffer 2014] Keiffer, T.R.; Bond, J.S. Meprin metalloproteases inactivate interleukin 6 (2014), J. Biol. Chem., 289, 7580-7588.
[Chaudhuri 2014] Chaudhuri, A.; Sarkar, I.; Chakraborty, S. Comparative analysis of binding sites of human meprins with hydroxamic acid derivative by molecular dynamics simulation study (2014), J. Biomol. Struct. Dyn., 32, 1969-1978.
[Prox 2015] Prox, J.; Arnold, P.; Becker-Pauly, C. Meprin alpha and meprin beta: procollagen proteinases in health and disease (2015), Matrix Biol., 44-46, 7-13.
[Arolas 2012] Arolas, J.; Broder, C.; Jefferson, T.; Guevara, T.; Sterchi, E.; Bode, W.; Stoecker, W.; Becker-Pauly, C.; Gomis-Rueth, F. Structural basis for the sheddase function of human meprin beta metalloproteinase at the plasma membrane (2012), Proc. Natl. Acad. Sci. USA, 109, 16131-16136.
[Schulze 2018] Schulze, A.; Wermann, M.; Demuth, H.U.; Yoshimoto, T.; Ramsbeck, D.; Schlenzig, D.; Schilling, S. Continuous assays for meprin alpha and beta using prolyl tripeptidyl aminopeptidase (PtP) from Porphyromonas gingivalis (2018), Anal. Biochem., 559, 11-16 .
[Jaeckle 2015] Jaeckle, F.; Schmidt, F.; Wichert, R.; Arnold, P.; Prox, J.; Mangold, M.; Ohler, A.; Pietrzik, C.U.; Koudelka, T.; Tholey, A.; Guetschow, M.; Stirnberg, M.; Becker-Pauly, C. Metalloprotease meprin beta is activated by transmembrane serine protease matriptase-2 at the cell surface thereby enhancing APP shedding (2015), Biochem. J., 470, 91-103 .
[Ramsbeck 2017] Ramsbeck, D.; Hamann, A.; Schlenzig, D.; Schilling, S.; Buchholz, M. First insight into structure-activity relationships of selective meprin beta inhibitors (2017), Bioorg. Med. Chem. Lett., 27, 2428-2431 .
[Schneppenheim 2017] Schneppenheim, J.; Scharfenberg, F.; Lucius, R.; Becker-Pauly, C.; Arnold, P. Meprin beta and BMP-1 are differentially regulated by CaCl2 (2017), Cell Calcium, 65, 8-13 .
[Scharfenberg 2019] Scharfenberg, F.; Armbrust, F.; Marengo, L.; Pietrzik, C.; Becker-Pauly, C. Regulation of the alternative beta-secretase meprin beta by ADAM-mediated shedding (2019), Cell. Mol. Life Sci., 76, 3193-3206 .
[Chaudhuri 2016] Chaudhuri, A.; Bera, A.K.; Sarkar, I.; Chakraborty, S. Insights from analysis of binding sites of human meprins screening of inhibitors by molecular dynamics simulation study (2016), Comb. Chem. High Throughput Screen., 19, 246-258 .
[Wichert 2019] Wichert, R.; Scharfenberg, F.; Colmorgen, C.; Koudelka, T.; Schwarz, J.; Wetzel, S.; Potempa, B.; Potempa, J.; Bartsch, J.W.; Sagi, I.; Tholey, A.; Saftig, P.; Rose-John, S.; Becker-Pauly, C. Meprin beta induces activities of A disintegrin and metalloproteinases 9, 10, and 17 by specific prodomain cleavage (2019), FASEB J., 33, 11925-11940 .
[Becker-Pauly 2016] Becker-Pauly, C.; Pietrzik, C.U. The metalloprotease meprin beta is an alternative beta-secretase of APP (2016), Front. Mol. Neurosci., 9, 159 .
[Schaeffler 2019] Schaeffler, H.; Li, W.; Helm, O.; Krueger, S.; Boeger, C.; Peters, F.; Roecken, C.; Sebens, S.; Lucius, R.; Becker-Pauly, C.; Arnold, P. The cancer-associated meprin beta variant G32R provides an additional activation site and promotes cancer cell invasion (2019), J. Cell Sci., 132, jes220665 .
[Ramsbeck 2018] Ramsbeck, D.; Hamann, A.; Richter, G.; Schlenzig, D.; Geissler, S.; Nykiel, V.; Cynis, H.; Schilling, S.; Buchholz, M. Structure-guided design, synthesis, and characterization of next-generation meprin beta inhibitors (2018), J. Med. Chem., 61, 4578-4592 .
[Becker-Pauly 2015] Becker-Pauly, C.; Rose-John, S. Meprin and ADAM metalloproteases two sides of the same coin? (2015), Matrix Metalloproteinase Biology (ed. Sagi I. and Gaffney J.P.), 2015, 115-130 .
[Schlenzig 2015] Schlenzig, D.; Wermann, M.; Ramsbeck, D.; Moenke-Wedler, T.; Schilling, S. Expression, purification and initial characterization of human meprin beta from Pichia pastoris (2015), Protein Expr. Purif., 116, 75-81 .